phoD
Bacillus subtilis 168, DBTBS 4.1

Genes
Genes Synonyms Direction Genome position Function COG ID
phoD ycbS + 284011..285762 COG3540P

Operon evidence: Genome analysis
Reference: Eder S, et al. (1996)

Promoters

Binding factor Regulation Location Absolute position Binding seq.(cis-element) Experimental evidence
PhoP Positive -66:-17 283918..283967 TTCAGCGCTTACAATCAGTTCACACTTCTTCACAGTCGTTTAACAATGAT Eder S, et al (1999): PE FT
Allenby NE, et al. (2005): DB AR
SigA Promoter -44:+6 283940..283989 CACTTCTTCACAGTCGTTTAACAATGATTTCCTATAATGGAGACGATCAA Eder S, et al. (1999): PE

Terminator

No Data
